MNXR123975: reaction in the MetaNetX namespace

Reaction: lysophosphatidylglycerol [side 1] = lysophosphatidylglycerol [side 2]
Mass and charge balanced. Transport between compartments.
Compounds:
- lysophosphatidylglycerol (MNXM12150; chebi:90454), C6H13O8P*2, charge 0, SMILES [*]OC[C@H](COP(=O)(O)OCC(O)CO)O[*]

The same reaction in each source database:
- MetaCyc TRANS-RXN-295: a lysophosphatidylglycerol [outside] <=> a lysophosphatidylglycerol [inside]
